Curated chemical-gene interactions, Comparative Toxicogenomics Database
Organism: Homo sapiens

Effects on cell and tissue processes:
- the compound results in increased positive regulation of neutrophil migration, in Neutrophils (PMID 30102254)
- ABCB1A gene mutant form inhibits the reaction [Biological Products inhibits the reaction [the compound results in increased positive regulation of neutrophil migration]], in Neutrophils (PMID 30102254)
- alpha-linolenoyl ethanolamide inhibits the reaction [the compound results in increased positive regulation of neutrophil migration], in Neutrophils (PMID 30102254)
- anandamide inhibits the reaction [the compound results in increased positive regulation of neutrophil migration], in Neutrophils (PMID 30102254)
- Biological Products inhibits the reaction [the compound results in increased positive regulation of neutrophil migration], in Neutrophils (PMID 30102254)
- Endocannabinoids inhibits the reaction [the compound results in increased positive regulation of neutrophil migration], in Neutrophils (PMID 30102254)
- FAAH protein inhibits the reaction [Biological Products inhibits the reaction [the compound results in increased positive regulation of neutrophil migration]], in Neutrophils (PMID 30102254)
- FAAH protein inhibits the reaction [Endocannabinoids inhibits the reaction [the compound results in increased positive regulation of neutrophil migration]], in Neutrophils (PMID 30102254)
- lipoxin A4 inhibits the reaction [the compound results in increased positive regulation of neutrophil migration], in Neutrophils (PMID 30102254)
- N-oleoylethanolamine inhibits the reaction [the compound results in increased positive regulation of neutrophil migration], in Neutrophils (PMID 30102254)
- [[Verapamil results in decreased signal release] which results in decreased export of Endocannabinoids] inhibits the reaction [the compound results in increased positive regulation of neutrophil migration], in Colon, Cell Line, Tumor (PMID 30102254)

Compound: 8-hydroxy-11,12-epoxyeicosa-5,9,14-trienoic acid (MeSH C038243)
